MNXR160983: Phospholipase A2 (18:2(9Z,12Z)/14:0) (phosphatidylethanolamine)

Reaction: 1-18:2(9Z,12Z)-2-lysophosphatidylethanolamine + tetradecanoate = Phosphatidylethanolamine(18:2(9Z,12Z)/14:0) + H2O
Not balanced or not checked.
Compounds:
- 1-18:2(9Z,12Z)-2-lysophosphatidylethanolamine (MNXM1091656; biggM:1agpe182)
- tetradecanoate (MNXM314; chebi:30807), C14H27O2, charge -1, SMILES CCCCCCCCCCCCCC(=O)[O-]
- Phosphatidylethanolamine(18:2(9Z,12Z)/14:0) (MNXM1093888; biggM:pe182n6140)
- H2O (WATER; mnx:WATER), H2O, charge 0, SMILES [H]O[H]

The same reaction in each source database:
- BiGG PLA2PE_LNA_MYRS_c (Phospholipase A2 (18:2(9Z,12Z)/14:0) (phosphatidylethanolamine)): H+ + Tetradecanoate (n-C14:0) + 1-18:2(9Z,12Z)-2-lysophosphatidylethanolamine = H2O H2O + Phosphatidylethanolamine(18:2(9Z,12Z)/14:0)
